SSX7: innate immunity interactions
Curated in InnateDB. Organism: Homo sapiens.

- SNAI2 physically interacts with SSX7 (physical interaction). anti tag coimmunoprecipitation, kidney cell line, PMID 16849535